Ubiquinone biosynthesis in Cryptosporidium hominis

Class: Cofactor biosynthesis

Member: Ubiquinone biosynthesis protein COQ4 homolog, mitochondrial, gene Chro.10049, UniProt Q5CHB0, EC 4.1.1.130
  a 4-hydroxy-3-methoxy-5-(all-trans-polyprenyl)benzoate + H(+) = a 2-methoxy-6-(all-trans-polyprenyl)phenol + CO2 [RHEA:81179]
  Cofactors: Zn(2+)
  Location: Mitochondrion inner membrane; Peripheral membrane protein; Matrix side
  Evidence for the pathway: by similarity
